RHEA:78779: arginine dihydrolase

Enzyme classification: EC 3.5.3.27, arginine dihydrolase
Equation: L-arginine + 2 H2O + 2 H(+) = L-ornithine + 2 NH4(+) + CO2
Left side:
- L-arginine [L-argininium(1+)]: CHEBI:32682; formula C6H15N4O2, charge 1; SMILES NC(=[NH2+])NCCC[C@H]([NH3+])C(=O)[O-]
- 2 x H2O [water]: CHEBI:15377; formula H2O, charge 0; SMILES O
- 2 x H(+) [hydron]: CHEBI:15378; formula H, charge 1; SMILES [H+]
Right side:
- L-ornithine [L-ornithinium(1+)]: CHEBI:46911; formula C5H13N2O2, charge 1; SMILES [NH3+]CCC[C@H]([NH3+])C(=O)[O-]
- CO2 [carbon dioxide]: CHEBI:16526; formula CO2, charge 0; SMILES O=C=O
- 2 x NH4(+) [ammonium]: CHEBI:28938; formula H4N, charge 1; SMILES [NH4+]
Reaction SMILES (left to right): NC(=[NH2+])NCCC[C@H]([NH3+])C(=O)[O-].[H]O[H].[H]O[H].[H+].[H+]>>[NH3+]CCC[C@H]([NH3+])C(=O)[O-].[H][N+]([H])([H])[H].[H][N+]([H])([H])[H].O=C=O
Status: approved, chemically balanced.
Cross-references: MetaCyc RXN-21710

Enzymes curated in Swiss-Prot (2 proteins, 2 organisms):
- Nostoc sp. (strain PCC 7120 / SAG 25.82 / UTEX 2576): agrE, Bifunctional arginine dihydrolase/ornithine cyclodeaminase AgrE (Q8YMD9; physiological direction left-to-right; experimental; PMID:30636068, PMID:32198136)
- Synechocystis sp. (strain ATCC 27184 / PCC 6803 / Kazusa): argZ, Bifunctional arginine dihydrolase/ornithine cyclodeaminase ArgZ (P74535; physiological direction left-to-right; experimental; PMID:29632414, PMID:31914412)

Literature: PMID:29632414, PMID:30636068, PMID:31914412
